OptFlux repository model iCce806: Pyruvate metabolism
Organism: an organism that the file does not name
1 reaction and 4 genes.

1. pyruvate_dehydrogenase, EC 1.2.1.51
   CoA + NAD+ + Pyruvate → Acetyl CoA + CO2 + Nicotinamide adenine dinucleotide reduced  (cytosol)
   Genes: cce_0735 and cce_2750 and cce_0292 and cce_4647

Genes: cce_0735, cce_2750, cce_0292, cce_4647